Ortholog: keratinocyte differentiation factor 1
KEGG ortholog K23346
Symbol: KDF1

[Diseases]
* Hypohidrotic ectodermal dysplasia (H00651)

[Functional classification]
* KEGG Orthology (KO) > Not Included in Pathway or Brite > Unclassified: signaling and cellular processes > Signaling proteins

[Genes in model organisms]
* Homo sapiens (human): KDF1
* Mus musculus (house mouse): Kdf1
* Rattus norvegicus (rat): Kdf1
* Danio rerio (zebrafish): kdf1b, kdf1a

[References]
* Lee S et al. Forward genetics identifies Kdf1/1810019J16Rik as an essential regulator of the proliferation-differentiation decision in epidermal progenitor cells. Dev Biol 383:201-13 (2013) PMID:24075906
